17-beta Hydroxysteroid Dehydrogenase III Deficiency (SMP0000356, PW000059)

Organism: Homo sapiens
Category: Metabolite Pathway / Disease

Reactions:
1. Dihydrotestosterone + NADP <=> Testosterone + NADPH + Hydrogen Ion; catalyst: 3-oxo-5-alpha-steroid 4-dehydrogenase 1 (SRD5A1); EC 1.3.1.22; in Endoplasmic Reticulum Membrane
2. Testosterone + Oxygen + Reduced flavoprotein => Water + 19-Hydroxytestosterone + Oxidized flavoprotein; catalyst: Cytochrome P450 19A1 (CYP19A1); EC 1.14.14.14; in Endoplasmic Reticulum Membrane
3. Oxygen + 19-Hydroxytestosterone + Reduced flavoprotein => 2 Water + Oxidized flavoprotein + 19-Oxotestosterone; catalyst: Cytochrome P450 19A1 (CYP19A1); EC 1.14.14.14; in Cytoplasm
4. Oxygen + 19-Oxotestosterone + Reduced flavoprotein => Estradiol + Formic acid + Oxidized flavoprotein; catalyst: Cytochrome P450 19A1 (CYP19A1); EC 1.14.14.14; in Cytoplasm
5. Estradiol + NADP <=> Estrone + NADPH; catalyst: Estradiol 17-beta-dehydrogenase 1 (HSD17B1); EC 1.1.1.62; in Cytoplasm
6. Estrone + Phosphoadenosine phosphosulfate => Adenosine 3',5'-diphosphate + Estrone sulfate; catalyst: Estrogen sulfotransferase (SULT1E1); EC 2.8.2.4; in Cytoplasm
7. Uridine diphosphate glucuronic acid + Estradiol => 17-β-Estradiol-3-glucuronide + Uridine 5'-diphosphate; catalyst: UDP-glucuronosyltransferase 2B11 (UGT2B11); EC 2.4.1.17; in Endoplasmic Reticulum Membrane
8. Testosterone => Testosterone glucuronide; catalyst: UDP-glucuronosyltransferase 2B17 (UGT2B17); EC 2.4.1.17; in Endoplasmic Reticulum Membrane
9. Testosterone + NAD <=> Androstenedione + Hydrogen Ion + NADH; catalyst: Testosterone 17-beta-dehydrogenase 3 (HSD17B3); EC 1.1.1.64; in Cytoplasm
10. Reduced flavoprotein + Oxygen + Androstenedione => Water + Oxidized flavoprotein + 19-Hydroxyandrost-4-ene-3,17-dione; catalyst: Cytochrome P450 19A1 (CYP19A1); EC 1.14.14.14; in Endoplasmic Reticulum
11. Oxygen + 19-Hydroxyandrost-4-ene-3,17-dione + Reduced flavoprotein => 19-Oxoandrost-4-ene-3,17-dione + 2 Water + Oxidized flavoprotein; catalyst: Cytochrome P450 19A1 (CYP19A1); EC 1.14.14.14; in Cytoplasm
12. Oxygen + 19-Oxoandrost-4-ene-3,17-dione + Reduced flavoprotein => Water + Formic acid + Oxidized flavoprotein + Estrone; catalyst: Cytochrome P450 19A1 (CYP19A1); EC 1.14.14.14; in Cytoplasm
13. 5b-Dihydrotestosterone + NADP <=> Hydrogen Ion + Testosterone + NADPH; catalyst: 3-oxo-5-beta-steroid 4-dehydrogenase (AKR1D1); EC 1.3.1.3; in Cytoplasm
14. 17a-Hydroxypregnenolone => Dehydroepiandrosterone; catalyst: Steroid 17-alpha-hydroxylase/17,20 lyase (CYP17A1); in Endoplasmic Reticulum Membrane
15. Dehydroepiandrosterone + Phosphoadenosine phosphosulfate => Adenosine 3',5'-diphosphate + Dehydroepiandrosterone sulfate; catalyst: Sulfotransferase family cytosolic 2B member 1 (SULT2B1); EC 2.8.2.2; in Cytoplasm
16. Water + Dehydroepiandrosterone sulfate => Sulfate + Dehydroepiandrosterone; catalyst: Steryl-sulfatase (STS); EC 3.1.6.2; in Endoplasmic Reticulum Membrane
17. Dehydroepiandrosterone + NAD => NADH + Androstenedione + Hydrogen Ion; catalyst: 3 beta-hydroxysteroid dehydrogenase/Delta 5-->4-isomerase type 1 (HSD3B1); in Endoplasmic Reticulum Membrane
18. NAD + 17a-Hydroxypregnenolone => NADH + 17-Hydroxyprogesterone + Hydrogen Ion; catalyst: 3 beta-hydroxysteroid dehydrogenase/Delta 5-->4-isomerase type 1 (HSD3B1); in Endoplasmic Reticulum Membrane
19. 17-Hydroxyprogesterone => Androstenedione; catalyst: Steroid 17-alpha-hydroxylase/17,20 lyase (CYP17A1); in Endoplasmic Reticulum Membrane

Linked pathways:
Steroidogenesis (SMP0000130) via 17-Hydroxyprogesterone, 17a-Hydroxypregnenolone

Proteins:
Sulfotransferase family cytosolic 2B member 1 (SULT2B1, O00204); Steryl-sulfatase (STS, P08842); UDP-glucuronosyltransferase 2B17 (UGT2B17, O75795); UDP-glucuronosyltransferase 2B11 (UGT2B11, O75310); 3-oxo-5-alpha-steroid 4-dehydrogenase 1 (SRD5A1, P18405); Estradiol 17-beta-dehydrogenase 1 (HSD17B1, P14061); Testosterone 17-beta-dehydrogenase 3 (HSD17B3, P37058); Estrogen sulfotransferase (SULT1E1, P49888); Reduced flavoprotein; Oxidized flavoprotein; Steroid 17-alpha-hydroxylase/17,20 lyase (CYP17A1, P05093); 3-oxo-5-beta-steroid 4-dehydrogenase (AKR1D1, P51857); Cytochrome P450 19A1 (CYP19A1, P11511); 3 beta-hydroxysteroid dehydrogenase/Delta 5-->4-isomerase type 1 (HSD3B1, P14060)

Metabolites:
17-Hydroxyprogesterone; 17-β-Estradiol-3-glucuronide; 17a-Hydroxypregnenolone; 19-Hydroxyandrost-4-ene-3,17-dione; 19-Hydroxytestosterone; 19-Oxoandrost-4-ene-3,17-dione; 19-Oxotestosterone; 5b-Dihydrotestosterone; Adenosine 3',5'-diphosphate; Androstenedione; Dehydroepiandrosterone; Dehydroepiandrosterone sulfate; Dihydrotestosterone; Estradiol; Estrone; Estrone sulfate; Formic acid; Hydrogen Ion; NAD; NADH; NADP; NADPH; Oxygen; Phosphoadenosine phosphosulfate; Sulfate; Testosterone; Testosterone glucuronide; Uridine 5'-diphosphate; Uridine diphosphate glucuronic acid; Water

Summary:
17-beta hydroxysteroid dehydrogenase III deficiency, also known as 17-KSR deficiency or male pseudohermaphroditism with gynecomastia (MPH), is as rare inborn error of metabolism (IEM) and autosomal recessive disorder of the androgen and estrogen metabolism pathway. It is caused by a mutation in the HSD17B3 gene, which encodes the enzyme testosterone 17-beta-dehydrogenase 3, which is responsible for catalyzing the reversible formation of androstenedione from testosterone. This leads to an accumulation of androstenedione and dehydroepiandrosterone in the body, as well as a lack of testosterone produced. 17-KSR deficiency is characterized by an absence of testosterone in the testis until puberty, where testosterone is produced outside of the gonads. Symptoms include infertility and external female genitalia until puberty, when secondary male sex characteristics occur, as well as gynecomastia. Due to this, many individuals with this disorder are raised as female despite being genetically male, until puberty. Treatment can include removal of testes before puberty, preventing any masculinization at puberty, as well as surgical treatment of genitalia. However, there is no known treatment for restoring the fertility of affected individuals. It is estimated that 17-KSR deficiency affects 1 in 150,000 individuals in The Netherlands, without much information for the rest of the world.

References:
PMID 8550739, PMID 10599740, PMID 8075637, PMID 468973, PMID 8613010, PMID 8185618, PMID 8530066, PMID 7779757, PMID 2973313, PMID 3390233, PMID 2848247, PMID 2846351, PMID 2779584, PMID 2330005, PMID 9675083